Curated chemical-gene interactions, Comparative Toxicogenomics Database
Organism: Homo sapiens

The compound results in decreased activity of protein:
- AURKA, AURKB (PMID 27106762)

Interactions in context:
- the compound inhibits the reaction [sodium arsenite results in increased phosphorylation of AURKA protein] (PMID 27106762)
- the compound inhibits the reaction [sodium arsenite results in increased phosphorylation of AURKB protein] (PMID 27106762)
- the compound inhibits the reaction [sodium arsenite results in increased phosphorylation of EIF2S1 protein] (PMID 27106762)

Effects on cell and tissue processes:
- the compound inhibits the reaction [sodium arsenite results in increased positive regulation of stress granule assembly], in Astrocytes, Cell Line, Tumor, Stress Granules (PMID 27106762)

Compound: AZD 1152-HQPA (MeSH C531556)
